# glutaconyl-CoA decarboxylase
EC 7.2.4.5
Class: Translocases > Catalysing the translocation of inorganic cations > Linked to decarboxylation
Systematic name: (2E)-4-carboxybut-2-enoyl-CoA carboxy-lyase [(2E)-but-2-enoyl-CoA-forming]
Also called: glutaconyl coenzyme A decarboxylase; pent-2-enoyl-CoA carboxy-lyase; 4-carboxybut-2-enoyl-CoA carboxy-lyase

[Reaction]
  (2E)-4-carboxybut-2-enoyl-CoA + Na+[side 1] = (2E)-but-2-enoyl-CoA + CO2 + Na+[side 2]

[Reactions in KEGG]
  Glutaconyl-1-CoA <=> Crotonoyl-CoA + CO2 (R03028)

[Substrates]
  (2E)-4-carboxybut-2-enoyl-CoA; Na+[side 1]

[Products]
  (2E)-but-2-enoyl-CoA; CO2; Na+[side 2]

[Pathways]
  Benzoate degradation (map00362)
  Butanoate metabolism (map00650)
  Microbial metabolism in diverse environments (map01120)

[Comment]
  The enzyme from the bacterium Acidaminococcus fermentans is a biotinyl-protein, requires Na+, and acts as a sodium pump. Prior to the Na+-dependent decarboxylation, the carboxylate is transferred to biotin in a Na+-independent manner. The conserved lysine, to which biotin forms an amide bond, is located 34 amino acids before the C-terminus, flanked on both sides by two methionine residues, which are conserved in every biotin-dependent enzyme.

[Orthologs]
  glutaconyl-CoA decarboxylase subunit alpha (gcdA, K01615)

[History]
  EC 7.2.4.5 created 1986 as EC 4.1.1.70, modified 2003, transferred 2019 to EC 7.2.4.5

[References]
  Buckel W and Semmler R. Purification, characterisation and reconstitution of glutaconyl-CoA decarboxylase, a biotin-dependent sodium pump from anaerobic bacteria. Eur J Biochem 136:427-34 (1983) PMID:6628393
  Buckel W. Sodium ion-translocating decarboxylases. Biochim Biophys Acta 1505:15-27 (2001) PMID:11248185
